6-OH-BDE-47
Homo sapiens, Comparative Toxicogenomics Database, MeSH C580599

6-OH-BDE-47 results in decreased expression of mRNA:
- APAF1, BAK1, BAX, BBC3, BCL2, BCL2L1, BID, BIK, BIRC2, BIRC5, BIRC6, BOK, CASP10, CASP4, CASP6, CASP8, CASP9, MCL1, RIPK1, RIPK2, TNFRSF10A, TNFRSF1A, TNFRSF1B, TNFRSF25, TRADD, XIAP (PMID 27589474)
- CCND1, EGR1, ERCC3, FMO5, GSR, HSPA1L, HSPA2, HSPA4, IL1A, IL6, NOS2, RAD23A, RAD50, SERPINE1, TP53, UNG, XRCC2 (PMID 29601929)
- ATM, ATR, CDKN2B, CDKN2D (PMID 26988655)

6-OH-BDE-47 results in increased expression of mRNA:
- CASP1, CAT, CDKN1A, CRYAB, CYP1A1, DDIT3, DNAJB4, GADD45A, GPX1, GSTM3, HMOX1, HSPA1A, HSPA6, HSPB1, IL1B, SOD2 (PMID 29601929)
- CCNA2, CCNB1, CCNB2, CCNE1, CDK2, CDK4, CDK6, CDKN2C, E2F1, E2F2, E2F3, RAF1 (PMID 26988655)

6-OH-BDE-47 results in decreased expression of protein:
- BCL2L1, CASP9, TNFRSF1A (PMID 27589474)
- CDK1, E2F1 (PMID 26988655)

6-OH-BDE-47 results in decreased activity of protein:
- ABCB1, ABCG2 (PMID 28031414)
- CASP8 (PMID 27589474)

6-OH-BDE-47 results in increased phosphorylation of protein:
- MAPK1, MAPK3, PRKCA (PMID 26988655)

6-OH-BDE-47 affects the expression of mRNA:
- CASP8AP2, TNF (PMID 27589474)

6-OH-BDE-47 results in increased expression of protein:
- CDK7, E2F2 (PMID 26988655)

6-OH-BDE-47 affects the expression of protein:
- ESR1, ESR2 (PMID 26988655)

Interactions in context:
- 6-OH-BDE-47 inhibits the reaction [ABCB1 protein results in increased export of Paclitaxel] (PMID 28031414)
- 6-OH-BDE-47 inhibits the reaction [ABCG2 protein results in increased export of Prazosin] (PMID 28031414)
- 6-OH-BDE-47 promotes the reaction [Fulvestrant results in decreased expression of ESR1 protein] (PMID 26988655)
- Fulvestrant promotes the reaction [6-OH-BDE-47 affects the expression of ESR1 protein] (PMID 26988655)
- 6-OH-BDE-47 promotes the reaction [Fulvestrant results in decreased expression of ESR2 protein] (PMID 26988655)
- Fulvestrant promotes the reaction [6-OH-BDE-47 affects the expression of ESR2 protein] (PMID 26988655)
- 6-OH-BDE-47 inhibits the reaction [Triiodothyronine binds to THRB protein] (PMID 29409039)

Effects on cell and tissue processes:
- 6-OH-BDE-47 results in increased apoptotic process, in Hep G2 Cells (PMID 29601929)
- 6-OH-BDE-47 results in increased calcium ion import across plasma membrane, in Neural Stem Cells (PMID 24599297)
- 6-OH-BDE-47 results in increased cell population proliferation, in MCF-7 Cells (PMID 26988655)
- 6-OH-BDE-47 affects cellular calcium ion homeostasis, in Neural Stem Cells (PMID 24599297)
- 6-OH-BDE-47 inhibits the reaction [2-(2-amino-3-methoxyphenyl)-4H-1-benzopyran-4-one results in increased cellular response to DNA damage stimulus], in Ovary, Cell Line, Tumor (PMID 27589474)
- 6-OH-BDE-47 inhibits the reaction [2-(2-amino-3-methoxyphenyl)-4H-1-benzopyran-4-one results in increased cellular response to DNA damage stimulus], in MCF-7 Cells (PMID 27589474)
- 6-OH-BDE-47 inhibits the reaction [Go 6976 results in increased cellular response to DNA damage stimulus], in Ovary, Cell Line, Tumor (PMID 27589474)
- 6-OH-BDE-47 inhibits the reaction [Go 6976 results in increased cellular response to DNA damage stimulus], in MCF-7 Cells (PMID 27589474)
- 6-OH-BDE-47 results in decreased cellular response to DNA damage stimulus, in Ovary, Cell Line, Tumor (PMID 27589474)
- 6-OH-BDE-47 results in decreased cellular response to DNA damage stimulus, in MCF-7 Cells (PMID 27589474)
- 6-OH-BDE-47 results in increased cellular response to DNA damage stimulus, in Hep G2 Cells (PMID 29601929)
- 6-OH-BDE-47 affects endoplasmic reticulum calcium ion homeostasis, in Neural Stem Cells (PMID 24599297)
- 6-OH-BDE-47 results in increased negative regulation of mitotic cell cycle, in Hep G2 Cells (PMID 29601929)
- 6-OH-BDE-47 results in increased negative regulation of transferase activity, in Chorion, Cell Line, Tumor (PMID 29331935)
- [6-OH-BDE-47 results in increased negative regulation of transferase activity] which results in decreased sulfation, in Chorion, Cell Line, Tumor (PMID 29331935)
- [[6-OH-BDE-47 results in increased negative regulation of transferase activity] which results in decreased sulfation] which results in decreased chemical synthesis of 3,3'-diiodothyronine-4-sulfate, in Chorion, Cell Line, Tumor (PMID 29331935)
- 6-OH-BDE-47 results in increased reactive oxygen species biosynthetic process, in Hep G2 Cells (PMID 29601929)
- 6-OH-BDE-47 affects regulation of cytosolic calcium ion concentration, in Neural Stem Cells (PMID 24599297)
- 6-OH-BDE-47 affects regulation of mitochondrial membrane potential, in Hep G2 Cells (PMID 29601929)
